talipexole
Rattus norvegicus, Comparative Toxicogenomics Database, MeSH C024763

Talipexole results in decreased secretion of protein:
- Prl (PMID 8613910)

Interactions in context:
- Aripiprazole inhibits the reaction [talipexole results in decreased secretion of PRL protein] (PMID 8613910)
- Haloperidol inhibits the reaction [talipexole results in decreased secretion of PRL protein] (PMID 8613910)
- talipexole inhibits the reaction [Fenfluramine results in increased secretion of PRL protein] (PMID 1678730)

Effects on cell and tissue processes:
- Nifedipine inhibits the reaction [talipexole results in increased regulation of blood pressure], in Blood Vessels (PMID 1685570)
- Nitrendipine inhibits the reaction [talipexole results in increased regulation of blood pressure], in Blood Vessels (PMID 2861275)
- Staurosporine inhibits the reaction [talipexole results in increased regulation of blood pressure], in Blood Vessels (PMID 1685570)
- talipexole results in increased regulation of blood pressure, in Blood Vessels (PMID 1685570, 2861275)
- Nifedipine inhibits the reaction [talipexole results in increased vasoconstriction], in Blood Vessels (PMID 2993928)
- Nitrendipine inhibits the reaction [[talipexole co-treated with Reserpine] results in increased vasoconstriction], in Blood Vessels (PMID 2861275)
- [talipexole co-treated with Reserpine] results in increased vasoconstriction, in Blood Vessels (PMID 2861275)
- talipexole results in increased vasoconstriction, in Blood Vessels (PMID 2993928, 6193354)
- Yohimbine inhibits the reaction [talipexole results in increased vasoconstriction], in Blood Vessels (PMID 6193354)
